Compound: Protopanaxatriol
KEGG compound C20716
Also called: Dammar-24-ene-3beta,6alpha,12beta,20-tetrol

[Properties]
  Formula: C30H52O4
  Exact mass: 476.3866
  Mol weight: 476.73

[Reactions]
  Protopanaxadiol + [Reduced NADPH---hemoprotein reductase] + Oxygen <=> Protopanaxatriol + [Oxidized NADPH---hemoprotein reductase] + H2O (R10591, EC 1.14.14.121, 1.14.13.184)
  UDP-glucose + Protopanaxatriol <=> UDP + Ginsenoside Rh1 (R12388, EC 2.4.1.367)
  UDP-glucose + Protopanaxatriol <=> UDP + Ginsenoside F1 (R12995, EC 2.4.1.366)

[Pathways]
  Biosynthesis of various plant secondary metabolites (map00999)
  Biosynthesis of secondary metabolites (map01110)

[Classification]
  Dietary phytochemicals [br08012.html] > Other phytochemicals

[Cross-references]
  CAS: 34080-08-5
  PubChem: 254741185
